# NUP155
Organism: Homo sapiens
Identifier: O75694
Protein name: Nuclear pore complex protein Nup155

Regulation collected from pathway and interaction resources:
1. MYC (Myc proto-oncogene protein) activates NUP155 [SPIKE; PMID 17093053]
2. Signalling regulators without a cited paper, each activates NUP155: RCC1 [Wang]
3. MYC (Myc proto-oncogene protein) induces transcription of NUP155 [DoRothEA-A, HTRI, HTRIdb, RegNetwork, TFactS, TRED, DoRothEA confidence A; PMID 12747840, 18414489]
4. E2F4 (Transcription factor E2F4) regulates transcription of NUP155 [HTRIdb, PAZAR, ReMap, DoRothEA confidence B; PMID 17531812]
5. RBPJ (Recombining binding protein suppressor of hairless) induces transcription of NUP155 [TFactS; PMID 15979417]
6. Binding partners, no direction known: AAAS [HINT, Wang; PMID 35679397]; GLE1 [HINT, HPRD, Lit-BM-17, SPIKE; PMID 14645504, 24243016, 29899397, 16189514]; NUP188 [HINT, Wang; PMID 27081072, 35679397]; NUP205 [HINT, Wang; PMID 27081072, 30488537, 34646014, 35679397]; NUP210 [HINT, Wang; PMID 35679397]; NUP35 [HINT, Wang; PMID 35679397, 35679425]; NUP93 [HINT, Wang; PMID 27081072, 34646014, 35679397]; NUP98 [HINT, Wang; PMID 29899397, 35679397, 35679425]; ZFYVE9 [HPRD, SPIKE; PMID 15231748, 16189514]

Intercellular roles and location: intracellular